Reaction: 2 PMF (MNXM01) [side 1] + NADH (MNXM10) [side 1] + ubiquinone-2 (MNXM723089) [side 1] = 2 PMF (MNXM01) [side 2] + ubiquinol-8 (MNXM191) [side 1] + NAD(+) (MNXM8) [side 1]
Not balanced or not checked. Transport between compartments.
Compounds:
- PMF (MNXM01; mnx:PMF), H, charge 1, SMILES [H+]
- NADH (MNXM10; chebi:57945), C21H27N7O14P2, charge -2, SMILES NC(=O)C1=CN([C@@H]2O[C@H](COP(=O)([O-])OP(=O)([O-])OC[C@H]3O[C@@H](N4C=NC5=C4N=CN=C5N)[C@H](O)[C@@H]3O)[C@@H](O)[C@H]2O)C=CC1
- ubiquinone-2 (MNXM723089; chebi:46372), C19H26O4, charge 0, SMILES COC1=C(OC)C(=O)C(C/C=C(\C)CCC=C(C)C)=C(C)C1=O
- ubiquinol-8 (MNXM191; chebi:61682), C49H76O4, charge 0, SMILES COC1=C(O)C(C)=C(C/C=C(\C)CC/C=C(\C)CC/C=C(\C)CC/C=C(\C)CC/C=C(\C)CC/C=C(\C)CC/C=C(\C)CCC=C(C)C)C(O)=C1OC
- NAD(+) (MNXM8; chebi:57540), C21H26N7O14P2, charge -1, SMILES NC(=O)C1=CC=C[N+]([C@@H]2O[C@H](COP(=O)([O-])OP(=O)([O-])OC[C@H]3O[C@@H](N4C=NC5=C4N=CN=C5N)[C@H](O)[C@@H]3O)[C@@H](O)[C@H]2O)=C1

The same reaction in each source database:
- ModelSEED: NADH [inside] + 3 H+ [inside] + Q [inside] = NAD [inside] + 2 H+ [outside] + Ubiquinol-8 [inside]

Names: NADH dehydrogenase (ubiquinone-8 & 2 protons); NADH11

Source identifiers: ModelSEED rxn13856
MetaNetX MNXR144889
